N-methyl-transferase
KEGG ortholog K12633
Symbol: pur5
EC: 2.1.1.-

[Reactions catalysed]
- N-Acetyl-N6,N6,O-tridemethylpuromycin-5'-phosphate + S-Adenosyl-L-methionine <=> N-Acetyl-N6,O-didemethylpuromycin-5'-phosphate + S-Adenosyl-L-homocysteine (R05673)
- N-Acetyl-N6,O-didemethylpuromycin-5'-phosphate + S-Adenosyl-L-methionine <=> N-Acetyl-O-demethylpuromycin-5'-phosphate + S-Adenosyl-L-homocysteine (R05674)

[Pathways]
- Biosynthesis of various antibiotics (map00998)
- Metabolic pathways (map01100)
- Biosynthesis of secondary metabolites (map01110)

[Modules]
- Puromycin biosynthesis, ATP => puromycin (M00889)

[References]
- Tercero JA et al. The biosynthetic pathway of the aminonucleoside antibiotic puromycin, as deduced from the molecular analysis of the pur cluster of Streptomyces alboniger. J Biol Chem 271:1579-90 (1996) PMID:8576156
